Activation, Apoptosis signaling leads to Disrupted, Spermatogenesis and Sperm quality
Key event relationship 3600, AOP-Wiki
Upstream event: Activation, Apoptosis signaling
Downstream event: Disrupted, Spermatogenesis and Sperm quality

Part of:
- DBDPE-induced DNA strand breaks and LDH activity inhibition leading to population growth rate decline via energy metabolism disrupt and apoptosis (AOP 592)